Kinetic measurements of one enzymatic reaction
Enterococcus faecalis: D-alanine---D-alanine ligase (EC 6.3.2.4).
  - forward direction; rate law Random sequential; pH 7.6, 37 °C; Km(UDP-N-acetylmuramoyl-L-alanyl-D-glutamyl-L-lysine) 8e-05 M, concentration(D-Alanyl-D-alanine) 3e-05 to 0.00045 M, Km(D-Alanyl-D-alanine) 0.00016 M, concentration(ATP) 5e-05 to 0.0032 M, Km(ATP) 9.6e-05 M, concentration(UDP-N-acetylmuramoyl-L-alanyl-D-glutamyl-L-lysine) 2e-05 to 0.0001 M
  - forward direction; rate law Competitive inhibition; pH 7.6, 37 °C; concentration(ATP) 0.001 M, concentration(UDP-N-acetylmuramoyl-L-alanyl-D-glutamyl-L-lysine) 0.0001 M, concentration(D-Alanyl-D-alanine) 6.8e-05 to 0.00045 M, Km(D-Alanyl-D-valine) 0.0026 M, Km(D-Alanyl-D-alanine) 0.00016 M
Enterococcus faecalis: D-alanine---D-alanine ligase (EC 6.3.2.4). Source: ENZYMATIC SYNTHESIS OF ANALOGS OF THE CELL-WALL PRECURSOR. I. KINETICS AND SPECIFICITY OF URIDINE DIPHOSPHO-N-ACETYLMURAMYL-L-ALANYL-D-GLUTAMYL-L-LYSINE:D-ALANYL-D-ALANINE LIGASE (ADENOSINE DIPHOSPHATE) FROM STREPTOCOCCUS FAECALIS R (PMID 14285229).
  - forward direction; rate law Michaelis-Menten; pH 7.6, 37 °C; concentration(ATP) 0.001 M, concentration(D-Alanyl-D-alanine) 7e-05 to 0.0013 M, concentration(unknown compound) 0.0047 mg/ml, concentration(UDP-N-acetylmuramoyl-L-alanyl-D-glutamyl-L-lysine) 0.0001 M, Km(D-Alanyl-D-alanine) 0.00016 M
  - forward direction; inhibited by D-Alanyl-D-2-aminobutyrate; rate law Competitive inhibition; pH 7.6, 37 °C; Km(D-Alanyl-D-2-aminobutyrate) 0.00076 M, concentration(UDP-N-acetylmuramoyl-L-alanyl-D-glutamyl-L-lysine) 0.0001 M, Km(D-Alanyl-D-alanine) 0.00016 M, concentration(ATP) 0.001 M
  - forward direction; inhibited by D-2-Aminobutyryl-D-alanine; rate law Competitive inhibition; pH 7.6, 37 °C; concentration(UDP-N-acetylmuramoyl-L-alanyl-D-glutamyl-L-lysine) 0.0001 M, Km(D-2-Aminobutyryl-D-alanine) 9e-05 M, concentration(D-Alanyl-D-alanine) 6.8e-05 to 0.00045 M, Km(D-Alanyl-D-alanine) 0.00016 M, concentration(ATP) 0.001 M
  - forward direction; inhibited by D-2-Aminobutyryl-D-2-aminobutyrate; rate law Competitive inhibition; pH 7.6, 37 °C; concentration(ATP) 0.001 M, Km(D-2-Aminobutyryl-D-2-aminobutyrate) 0.0007 M, Km(D-Alanyl-D-alanine) 0.00016 M, concentration(D-Alanyl-D-alanine) 6.8e-05 to 0.00045 M, concentration(UDP-N-acetylmuramoyl-L-alanyl-D-glutamyl-L-lysine) 0.0001 M
  - forward direction; inhibited by D-Norvalinyl-D-alanine; rate law Competitive inhibition; pH 7.6, 37 °C; concentration(UDP-N-acetylmuramoyl-L-alanyl-D-glutamyl-L-lysine) 0.0001 M, Km(D-Alanyl-D-alanine) 0.00016 M, Km(D-Norvalinyl-D-alanine) 0.00012 M, concentration(D-Alanyl-D-alanine) 6.8e-05 to 0.00045 M, concentration(ATP) 0.001 M
  - forward direction; inhibited by D-Valinyl-D-alanine; rate law Competitive inhibition; pH 7.6, 37 °C; concentration(ATP) 0.001 M, Km(D-Alanyl-D-alanine) 0.00016 M, concentration(D-Alanyl-D-alanine) 6.8e-05 to 0.00045 M, concentration(UDP-N-acetylmuramoyl-L-alanyl-D-glutamyl-L-lysine) 0.0001 M, Km(D-Valinyl-D-alanine) 0.00039 M
  - forward direction; inhibited by D-Seryl-D-alanine; rate law Competitive inhibition; pH 7.6, 37 °C; Km(D-Alanyl-D-alanine) 0.00016 M, Km(D-Seryl-D-alanine) 0.00026 M, concentration(D-Alanyl-D-alanine) 6.8e-05 to 0.00045 M, concentration(ATP) 0.001 M, concentration(UDP-N-acetylmuramoyl-L-alanyl-D-glutamyl-L-lysine) 0.0001 M

Reaction: ATP + D-Alanyl-D-alanine + UDP-N-acetylmuramoyl-L-alanyl-D-glutamyl-L-lysine <-> ADP + Phosphate + UDP-N-acetylmuramoyl-L-alanyl-D-glutamyl-L-lysyl-D-alanyl-D-alanine (SABIO-RK)